Pathway: sulfate assimilation
Organism: Mycobacterium leprae (strain TN)

Class: Sulfur metabolism

Member: 3'-phosphoadenosine 5'-phosphate phosphatase, gene cysQ (ML1301), UniProt P46726, EC 3.1.3.7, 3.1.3.11, 3.1.3.25
  adenosine 3',5'-bisphosphate + H2O = AMP + phosphate [RHEA:10040]
  beta-D-fructose 1,6-bisphosphate + H2O = beta-D-fructose 6-phosphate + phosphate [RHEA:11064]
  a myo-inositol phosphate + H2O = myo-inositol + phosphate [RHEA:24056]
  Cofactors: Mg(2+)
  Function: Phosphatase with a broad specificity. Its primary physiological function is to dephosphorylate 3'-phosphoadenosine 5'-phosphate (PAP) and 3'-phosphoadenosine 5'-phosphosulfate (PAPS). Thus, plays a role in mycobacterial sulfur metabolism, since it can serve as a key regulator of the sulfate assimilation pathway by controlling the pools of PAP and PAPS in the cell. To a lesser extent, is also able to hydrolyze inositol 1-phosphate (I-1-P), fructose 1,6-bisphosphate (FBP) (to fructose 6-phosphate (F-6-P)) and AMP in vitro, but this might not be significant in vivo (By similarity).
